N-hydroxytrihomomethionine (cpd24145) in ModelSEED biochemistry

formula C8H16NO3S, charge -1, mass 207.0; SMILES CSCCCCC[C@H](NO)C(=O)[O-]; InChIKey JCEAPZJPOHTKKJ-ZETCQYMHSA-M

Synonyms: (2S)-2-(hydroxyamino)-7-(methylsulfanyl)heptanoate; N-hydroxy-L-trihomomethionine

MetaCyc CPD-14049; ChEBI 134666

Formed in:
- NADPH + O2 + Trihomomethionine => H2O + NADP + N-hydroxytrihomomethionine (rxn23322, EC 1.14.13.-)
- O2 + Trihomomethionine + Reduced flavin <=> H2O + 2 H+ + Flavin + N-hydroxytrihomomethionine (rxn43748)
- O2 + Trihomomethionine + reduced [NADPH--hemoprotein reductase] <=> H2O + 2 H+ + N-hydroxytrihomomethionine + oxidized [NADPH--hemoprotein reductase] (rxn49700)
Consumed in:
- NADPH + O2 + H+ + N-hydroxytrihomomethionine => H2O + NADP + N, N-dihydroxytrihomomethionine (rxn23323, EC 1.14.13.-)
- O2 + Reduced flavin + N-hydroxytrihomomethionine <=> H2O + H+ + Flavin + N, N-dihydroxytrihomomethionine (rxn44054)
- O2 + N-hydroxytrihomomethionine + reduced [NADPH--hemoprotein reductase] <=> H2O + H+ + N, N-dihydroxytrihomomethionine + oxidized [NADPH--hemoprotein reductase] (rxn49701)